MNXR111230: reaction in the MetaNetX namespace

Reaction: UDP (MNXM1102130) + G00032 (MNXM13371) = UDP-D-galactose (MNXM741191) + G00031 (MNXM9263)
Not balanced or not checked.
Compounds:
- UDP (MNXM1102130; keggG:G10619)
- G00032 (MNXM13371; keggG:G00032)
- UDP-D-galactose (MNXM741191; keggG:G10609)
- G00031 (MNXM9263; keggG:G00031)
EC numbers: 2.4.1.-

The same reaction in each source database:
- KEGG R07628: UDP-D-galactose + G00031 <=> UDP + G00032
